Amoxicillin-Potassium Clavulanate Combination
Homo sapiens, Comparative Toxicogenomics Database, MeSH D019980

Amoxicillin-Potassium Clavulanate Combination results in increased expression of mRNA:
- AKR1B10, FGF19, G6PD, GCLC, GCLM, GPX2, GSR, ME1, NR0B2, SLC7A11, TKT, TXNRD1 (PMID 34767876)

Amoxicillin-Potassium Clavulanate Combination results in decreased expression of mRNA:
- ABCB11, CYP27A1, CYP7A1, CYP8B1, SLC10A1, SLC51A (PMID 34767876)

Amoxicillin-Potassium Clavulanate Combination results in increased expression of protein:
- CXCL8 (PMID 11390425)
- GGT1 (PMID 34767876)

Effects on cell and tissue processes:
- Amoxicillin-Potassium Clavulanate Combination affects bile acid metabolic process, in Serum (PMID 34767876)
- [Amoxicillin-Potassium Clavulanate Combination affects bile acid metabolic process] which results in increased abundance of Glycochenodeoxycholic Acid, in Serum (PMID 34767876)
- [Amoxicillin-Potassium Clavulanate Combination affects bile acid metabolic process] which results in increased abundance of Glycocholic Acid, in Serum (PMID 34767876)
- Amoxicillin-Potassium Clavulanate Combination results in decreased cellular metabolic process, in Hepatocytes, Cells, Cultured (PMID 34767876)
- Amoxicillin-Potassium Clavulanate Combination results in decreased cellular metabolic process, in Hep G2 Cells (PMID 34767876)
- Amoxicillin-Potassium Clavulanate Combination results in increased positive regulation of cytosolic calcium ion concentration, in Hep G2 Cells (PMID 28762043)
- Amoxicillin-Potassium Clavulanate Combination results in increased positive regulation of reactive oxygen species biosynthetic process, in Hep G2 Cells (PMID 28762043)
